Regulon: DAL82 regulon
Organism: Saccharomyces cerevisiae S288c
Source: YEASTRACT+
Targets: 814 genes: 166 with DNA binding evidence, 675 with expression evidence, 27 with both
Sign: positive means that the factor raises the gene's expression
Systematic name: YNL314W
Product: Dal82p

Chip-on-chip (direct evidence; Harbison 2004, PMID 15343339). Strain S288c. Genes bound (26):
TYR1, GUD1, AIM6, YCX1, YDR042C, OCA6, DOS2, MNN10, FPR2, PRP22, FRS2, GAT1, YGR073C, PRP38, TRS65, YPS6, SRL2, PET111, YNL337W, NTG2, NGL1, PDE2, TFB2, IAI11, IST2,
RFC5

Chip-on-chip (direct evidence; Harbison 2004, PMID 15343339). Strain S288c. Condition: YPD medium; mid-log phase. Genes bound (12):
MXR2, STE50, YGL182C, GTS1, ARN2, BRX1, MDM20, YOL075C, TAF3, RET3, RER2, COQ1

Chip-on-chip (direct evidence; Lee 2002, PMID 12399584). Strain S288c. Condition: YPD medium; mid-log phase. Genes bound (41):
VVS1, CDC48, PRM7, YDL038C, INO2, DON1, PTR3, MET10, YGL182C, YGL108C, PRP18, ECT1, YGR182C, PTH1, TMA108, PKP1, APQ12, DAL1, DAL4, YJR020W, YJR098C, PAM18, YLR123C, CIS1, DIF1,
CAR2, NDI1, MAC1, ATX1, GIS2, SEC12, YOL075C, YOL035C, DFR1, MYO2, RKM1, TAF3, RET3, RER2, COQ1, YNCN0009W

Chip-on-chip (direct evidence; Harbison 2004, PMID 15343339). Strain S288c. Condition: SC medium; mid-log phase. Genes bound (59):
YAL064W, FLO9, DUR12, YBR209W, GLT1, UGA3, HNT1, YDL124W, ILT1, MKC7, TAF12, DXO1, CTS2, SPO73, YGR273C, PCL5, RPL42B, CHS7, YHR213W, YIR016W, INA22, MND2, YVH1, DAL1, DAL4,
DAL2, DCG1, DAL7, DAL3, MGA2, CAL4, SSH4, YKL123W, APE1, YKL097C, CWP2, SFT1, RPL14A, PDC5, YLR297W, YLR428C, SEN1, ECM30, DIF1, CAR2, MRPL4, HOR7, CUE1, SCS7, ERG24,
PRM1, MRP7, HRB1, ARG8, DIS3, TAT2, THI80, LCL1, ASN1

Chip-on-chip (direct evidence; Workman 2006, PMID 16709784). Strain S288c. Genes bound (43):
PCA1, THR4, CLB3, LUC7, YDL086W, YET3, BDF2, UPC2, MND1, GTS1, YIP5, AIM14, CBP2, MUP3, SKN7, TED1, DAL1, DAL4, GTT1, ARP3, TOR1, VPS501, TEN1, BOS1, SIC1,
YPS3, YLR125W, SYM1, ARG81, TAF13, ERG8, BUL1, DSK2, FPR1, ARC35, ZRG17, MRX15, AHC1, HST3, BUD21, RER2, COQ1, RFS1

lacZ - wt vs TF mutant (indirect evidence; Park 1999, PMID 10559172). Strain S288c. Condition: proline/proline+oxalurate. Genes positively regulated (1):
CAR2

lacZ - wt vs TF mutant (indirect evidence; van Vuuren 1991, PMID 1938916). Strain S288c. Condition: YPD medium; mid-log phase. Genes positively regulated (1):
DAL7

Microarray analysis - wt vs TF mutant (indirect evidence; Reimand 2010, PMID 20385592). Strain S288c. Condition: YPD medium; mid-log phase. Genes positively regulated (3):
MMS4, YEL075W-A, BBC1

Beta-gal - wt vs TF mutant (indirect evidence; PMID 40816512). Strain BY4743. Condition: YPD medium. Genes positively regulated (1):
CMK2

Beta-gal - wt vs TF mutant (indirect evidence; PMID 40816512). Strain BY4743. Condition: YPD medium + 0.2M CaCl2 (calcium stress). Genes positively regulated (1):
CMK2

 (Dorrington 1993, PMID 8367295). Strain S288c. Genes regulated, sign not stated (3):
DAL4, DAL2, DAL7

Microarray analysis - WT vs TF Deletion (indirect evidence; Reimand 2010, PMID 20385592). Strain BY4741; S288C; R1158. Condition: Standard YPD conditions Dataset ewxtracted from The Longhorn Array Database (LAD). Transcription factor gene deletion. Genes positively regulated (284):
FLO9, BMT2, SMY2, SDS24, PPS1, MAL31, GID7, YCR001W, CIT2, CWH43, SRD1, MAK32, MAK31, ARE1, YCR050C, SOL2, ERS1, CDC39, CDC50, RDS1, AAD3, COS7, MPH2, AAD4, GYP7,
FMP45, YDL221W, DTD1, YDL218W, YDL211C, GLE1, HEM3, PPH22, YDL187C, CDC9, STE7, YDL158C, CMR1, CLB3, RGT2, IWR1, KIN28, MCH1, KNH1, SIT4, PRM7, YDL038C, GPR1, SLM3, YDL026W,
RPN4, CDC7, PTC1, NTH1, RAD57, MAF1, YDR008C, SNQ2, YDR015C, DAD1, KCS1, MLG1, LYS14, CPP3, ENA2, ENA1, NRG1, HEM13, RPC11, BAP3, DOS2, SNF11, RAD55, SHU2, KIN1,
SWF1, MRX16, YCF1, DOP1, EKI1, KGD2, SSY1, YDR199W, MSS4, UPC2, FMN1, CTA1, PHO92, ARH1, PDR15, ERD1, SIP1, CAD1, PPM1, THI74, ADA2, TOM1, PFA5, SPP41, TLG1,
YDR476C, PEX29, VPS60, RSM28, SEC20, YDR514C, SLF1, URC2, RBA50, APA2, YDR537C, PAD1, YDR541C, YEL073C, DSF1, PRB1, URA3, YEA6, VAB2, TMA20, GPA2, YAT2, HVG1, ACA1, SAP1,
PIC2, MRX1, YER135C, UBP5, PEA2, UBP3, YER152C, PET122, BEM2, RAD4, RPH1, TMT1, DMC1, TOG1, PUG1, YER186C, ZNF1, YFL015C, DEG1, PES4, MRX20, TAD1, MTO1, EDC1, YGL218W,
SKI8, SPT16, CDC55, MND1, YGL132W, NAB2, YGL108C, TOS8, PRM8, BIL2, CDH1, IMO32, YGR045C, YGR050C, VHT1, RTS3, CCH1, BNS1, BUD32, BIO2, IMA1, YGR290W, YGR291C, YHL037C, MUP3,
AIM17, MCO14, YHL008C, YHL005C, TCD1, DOG1, FSH1, PCL5, PPE1, SAM35, NDT80, SPO16, KEL1, IKI1, SKN7, STH1, PRK1, NEO1, MET28, YIR020C, YJL202C, UBP12, MNN5, HAL5, PIR5,
YJL120W, TPH3, APL1, CDC8, OPI3, MOG1, BIR1, GRR1, BUD4, SFC1, YJR114W, BAT2, FRE2, SDS22, YKL091C, URA6, YKR005C, TRK2, LAS1, DAD2, SRL3, YLL065W, PAU18, MHT1, YLL032C,
TPO1, MMM1, ICT1, SRN2, YLR345W, CAR2, PAU4, LAF1, DNF3, CEP3, TDA1, YMR324C, PAU19, LEM3, HXT14, ATP11, DAL82, RIM21, ERG24, ELA1, SKO1, RIA1, COG6, YNR014W, YNR065C,
SHR5, CMK2, SMP3, YPK9, PBI1, RLM1, RGL1, PDR12, YPL025C, SWI1, AEP3, KRE6, AQY1, YPR195C, PTA1, FRT2, LTE1, SYN8, YAR062W, YBL096C, NUP170, RRT1, YBR012C, FAT1, CST26,
UBP14, YBR071W, HSP26, POL30, GWT1, SIP4, SDH9, YCL074W, IMP21

Microarray analysis - WT vs TF Deletion (indirect evidence; Reimand 2010, PMID 20385592). Strain BY4741; S288C; R1158. Condition: Standard YPD conditions Dataset ewxtracted from The Longhorn Array Database (LAD). Transcription factor gene deletion. Genes negatively regulated (387):
PHO3, YBR096W, SND3, YSY6, RPS9B, RPL21A, ERV15, DUT1, CWH36, YCP4, PMP1, RIM1, RPS14A, ELO2, RSA4, AHC2, RPP1B, COX9, RPS29B, RPL4B, EMC10, RPS13, RLI1, TVP15, CCW22,
YDR154C, PMP3, PHM6, ATP5, TIM11, ATP17, LSM6, YDR396W, RPB7, RRP17, YDR417C, RPL12B, YDR431W, RPS18A, GUK1, SMT3, RPL12A, TCA17, UTR4, HYP2, VMA3, SNU13, PMP2, NTF2, SBH2,
RPL34A, HMF1, VTC1, RPL23B, RPS26B, LSM5, SEC53, YPT1, RPL2A, RPL29, VRG4, RPL1B, RPL28, AGA2, RPL24A, RPL30, RPS25A, RPL26B, ACB1, PAC10, RPL11B, RPS23A, RPL24B, TIM13, YGR182C,
QCR9, RPS0A, TAF1, PXR1, BGL2, RPL14B, RPL27A, BRL1, CPR2, SSF1, NOP10, SPL2, RPL42B, SVP26, YHR217C, YIL165C, AIM20, RPL40A, TPM2, RPL16A, DPH1, BMT5, RPS24B, RPL34B, MMF1,
RPL2B, TIR3, URM1, SEC11, YVH1, DAL1, RPL17B, TIM17, ALB1, RPE1, SYS1, VPS55, ANB1, CYC1, RPA12, MIR1, TMH11, RPL43B, SOD1, CPA2, ILM1, RPS5, TIM8, HOM6, RPS4A,
YKT6, RPL17A, PIR1, SDH3, PMU1, CWP2, TOA2, TMA19, YKL033W-A, SWD2, ATP7, RPL14A, MRP17, SHB17, RPS21A, EMC6, YEH1, COX12, TRX1, RPS0B, EMA19, RPL22A, BUD28, SPC3, RFU1,
YLR076C, EMP46, LCL2, CCW12, YLR112W, TML25, ZRT2, SPE4, SMD3, ASP3-2, ASP3-3, ASP3-4, RPS31, DPH5, EMG1, QRI5, SEC13, CDC42, YLR230W, ARV1, SSP120, TMA7, RPS28B, SEC22, RPS30A,
GSP1, ATP14, EXG1, HRI1, RPL38, RPS25B, RPP0, RPL26A, ATG33, RPS22B, ARC18, ELO3, RPS29A, CCW14, COX8, SKI2, PGA3, PHO84, COQ5, YML108W, URA5, ATP18, DUS1, CPR3, BET5,
SML1, SPC2, SUR7, CGI121, RPS17A, APT1, YML018C, MIX17, PLB2, ANY1, UBC7, RCH1, SUB1, TVP18, IRC21, ASC1, RPL15B, PKR1, RPL36A, ERG2, RPL20A, CUE1, MRPL33, GOT1, PFA3,
YNL324W, RPS19B, RPL18B, BOR1, CWC25, SUI1, RPL42A, PGA2, AAH1, NAM9, FPR1, CYB5, TCB2, TPM1, IMP4, TOM7, RPL16B, RPL9B, NOP2, YNL058C, OCA2, POR1, COX5A, HHF2, YNL028W,
PYP1, DOM34, RCF2, MRPL50, YNR048W, NOG2, YNR061C, NOP8, RIB4, RRP40, ARG8, RTC1, PFK27, RPL25, RPS19A, RPL18A, MSN1, IZH4, YPQ1, MPD2, ATP19, BRX1, THP1, SDH5, NBA1,
INP54, NOP12, RPS15, RPP2A, YOL035C, DIS3, TOS7, HTZ1, RCL1, COQ10, RPB11, IZH2, UTP23, ERP4, TOM6, BUD21, RKI1, MRM1, YOR203W, SAS5, AIM41, ODC2, RPB8, RPL33B, SRL1,
YOR248W, TUM1, TMA16, NAT5, GPN2, RBL2, PNT1, CAF20, YOR277C, PLP2, YOR283W, RDL1, RPS10A, TIM18, DGK1, RPL20B, SNC2, YOR331C, VMA4, RPS12, FEX1, FEX2, ATP15, MDL2, DIM1,
FUM1, THI21, YAH1, YPL251W, RPL36B, GYP5, RBD2, YAR1, VMA11, YPL229W, RPL1A, SAR1, BMS1, YPL216W, NIP7, TYW1, ETL1, RPL7B, YPL197C, RTC6, DAP1, POC4, RPL33A, MGR2, SEC62,
RPS6A, RPS9A, RPL21B, GRX5, EGD1, VTC3, AIM45, TIF6, DSS4, ATP20, YOP1, RPL43A, YPR044C, YPR050C, MAK3, NHP6A, YPR053C, ARO7, FCY1, YPR063C, YPR076W, YPR078C, YPR127W, TAZ1, TPO3,
BOL3, YAL045C, GCV3, YAL004W, RPL19B, HTA2, HTB2, HHT1, RPL19A, NET1, ECM19, YER087C-A
